Protoporphyrin-IX biosynthesis in Cereibacter sphaeroides (strain ATCC 17029 / ATH 2.4.9) (Rhodobacter sphaeroides)

Class: Porphyrin-containing compound metabolism

Sub-pathway: coproporphyrinogen-III from 5-aminolevulinate
Step 4 of 4: Uroporphyrinogen decarboxylase, gene hemE (Rsph17029_2335), UniProt A3PM71, EC 4.1.1.37
  uroporphyrinogen III + 4 H(+) = coproporphyrinogen III + 4 CO2 [RHEA:19865]
  Location: Cytoplasm
  Function: Catalyzes the decarboxylation of four acetate groups of uroporphyrinogen-III to yield coproporphyrinogen-III.
  Evidence for the pathway: by sequence model
